Pathway figure: Multifaceted roles of RBP-regulated non-coding RNAs in tumors
Paper: Crosstalk between RNA-binding proteins and non-coding RNAs in tumors: molecular mechanisms, and clinical significance. Shiwen Cui, et al. Int J Biol Sci. 2025;21(7). PMC12080384, F4
Text mining of the figure suggests these Homo sapiens genes: HNRNPC, FUS, STAT3, HIF1A, DROSHA, PTEN, RBM25, MYC, UBXN1, LATS1, NF2, CD47, KRAS, PIGK, RBFOX2, GCH1, TFRC

Caption: Multifaceted roles of RBP-regulated non-coding RNAs in tumors. A. RBPs promote the invasion and metastasis of tumor cells by affecting mRNAs and ncRNAs associated with cellular plasticity and regulating EMT and MET processes. B. RBPs modulate ncRNA to affect genes and enzyme activities related to metabolism, impacting various metabolic pathways such as glucose metabolism, amino acid metabolism, and fatty acid metabolism, influencing tumor progression. C. RBPs regulate the number of CD8+ T cells in the TME by directly controlling the activity of immunosuppressive and proinflammatory factors. Additionally, some RBPs regulate the transcription of ncRNAs affecting PD-L1 and CD47, suppressing the RIG-I-MAVS signaling pathway, thus facilitating tumor immune evasion. D. RBPs disrupt the conduction of related signaling pathways such as the apoptosis signaling pathway, PTEN pathway, and PKR/eIF2α pathway by affecting the expression levels of ncRNAs, regulating the drug sensitivity of tumor cells. E. RBPs and their regulated ncRNAs mainly affect the binding of ferroptosis-related molecules such as NCOA4 binding to FTH1, promoting the expression of ferroptosis-related genes DMT1 and TFR1, leading to excessive accumulation of iron ions, and ultimately inducing cell death by ferroptosis
